Regulog: NagR - Streptococcaceae
Species: Streptococcaceae
Database: RegPrecise 3
Biological process: N-acetylglucosamine utilization
Effector: N-acetylglucosamine-6-phosphate
Regulator family: GntR/Others
Regulator type: Transcription factor
Regulation mode: repressor
Genomes: Streptococcus pyogenes M1 GAS (3 genes); Streptococcus pneumoniae TIGR4 (3 genes); Streptococcus agalactiae 2603V/R (3 genes); Streptococcus mutans UA159 (3 genes); Streptococcus uberis 0140J (3 genes); Lactococcus lactis subsp. cremoris SK11 (3 genes); Lactococcus lactis subsp. lactis Il1403 (3 genes); Streptococcus thermophilus CNRZ1066 (2 genes); Streptococcus mitis B6 (3 genes); Streptococcus sanguinis SK36 (3 genes); Streptococcus suis 05ZYH33 (2 genes); Streptococcus gordonii str. Challis substr. CH1 (3 genes); Streptococcus dysgalactiae subsp. equisimilis GGS_124 (3 genes); Streptococcus equi subsp. zooepidemicus MGCS10565 (3 genes); Streptococcus gallolyticus UCN34 (3 genes)
Most common sites: AAATTGGTATATACCATATA, AAATTGGTCTATACCATATA, AAATAGGTCTATACCATTTA, AATTTGAACTATACCAATTT, AAACAAGTATATACTGTTTT, GAATTAGACTATACCAATTT

Regulated gene orthologs, most conserved first:
- nagB (Glucosamine-6-phosphate deaminase (EC 3.5.99.6)): 15 of 15 genomes (SPy1399, SP_1415, SAG0799, SMU.636, SUB1239, LACR_1667, L14408, str0541, smi_0714, SSA_0746, SSU05_0634, SGO_1586, SDEG_1443, Sez_0658, GALLO_0666)
- glmS (Glucosamine--fructose-6-phosphate aminotransferase [isomerizing] (EC 2.6.1.16)): 15 of 15 genomes (SPy1280, SP_0266, SAG0944, SMU.1187, SUB0998, LACR_1094, L33556, str0873, smi_1850, SSA_2107, SSU05_0549, SGO_1757, SDEG_1092, Sez_0884, GALLO_0992)
- nagA (N-acetylglucosamine-6-phosphate deacetylase (EC 3.5.1.25)): 13 of 15 genomes (SPy1694, SP_2056, SAG0266, SMU.435, SUB1443, LACR_1458, L173068, smi_0202, SSA_1893, SGO_0549, SDEG_1751, Sez_0477, GALLO_0390)
